ARHGAP15 (Homo sapiens): relations recorded in PhosphoSitePlus

ARHGAP15 has its phosphorylation controlled by PAK2 [PMID 19690332, 22115753, 23186163, 23312004, 23749302, 23760270 and 4 more].